Regulon: PhsR regulon
Species: Vibrio parahaemolyticus RIMD 2210633
Database: RegPrecise 3
Biological process: Thiosulfate reduction
Effector: Thiosulfate
Regulator family: LuxR
Regulator locus tag: VP1202
Regulog: PhsR - Vibrionales
Regulator type: Transcription factor
Regulation mode: activator
Size: 6 genes in 2 operons
Method: comparative genomics reconstruction; positions are relative to the first gene's start codon

Regulated operons:
Operon phsS-phsR
  Site: GGTATTGTGGTTTCCCACAATAAT at -225 (score 7.3)
  phsS (VP1201): Thiosulfate reduction sensor protein PhsS
  phsR (VP1202): Thiosulfate reduction response regulator protein PhsR, LuxR family
Operon sirA-sirC-sirB-yceA
  Site: ATTATTGTGGGAAACCACAATACC at -215 (score 7.3)
  sirA (VP1200): Predicted sulfide reductase, catalytic and NADH- and FAD-binding subunit
  sirC (VP1199): Predicted sulfide reductase, anchor subunit
  sirB (VP1198): Predicted sulfide reductase, FeS cluster subunit
  yceA (VP1197): Predicted thiosulfate sulfurtransferase
